Uridine + Orthophosphate = Uracil + D-Ribose 1-phosphate ( Pyrimidine Nucleotides and Nucleosides metabolism )

Organism: Homo sapiens
Source: INOH (Pathway Commons 12) MI0031328

Steps:

(1) Transference
Uridine + Orthophosphate <=> D-Ribose 1-phosphate + Uracil
Compartment: cell
Catalysed by: UPP1
Follows, from another pathway: NADP+ + 5,6-Dihydro-uracil = NADPH + Uracil ( Pyrimidine Nucleotides and Nucleosides metabolism ); Deoxy-uridine + Orthophosphate = 2-Deoxy-D-ribose 1-phosphate + Uracil ( Pyrimidine Nucleotides and Nucleosides metabolism )

Participating genes (1): UPP1